# N-acetylglucosamine kinase
KEGG ortholog K00884
Symbol: NAGK
EC: 2.7.1.59

[Reactions catalysed]
- ATP + N-Acetyl-D-glucosamine <=> ADP + N-Acetyl-D-glucosamine 6-phosphate (R01201)

[Pathways]
- Amino sugar and nucleotide sugar metabolism (map00520)
- Metabolic pathways (map01100)
- Biosynthesis of nucleotide sugars (map01250)

[Modules]
- UDP-GlcNAc biosynthesis, GlcNAc => UDP-GlcNAc (M01003)

[Functional classification]
- Enzymes > 2. Transferases > 2.7  Transferring phosphorus-containing groups > 2.7.1  Phosphotransferases with an alcohol group as acceptor > 2.7.1.59  N-acetylglucosamine kinase

[Genes in model organisms]
- Homo sapiens (human): NAGK
- Mus musculus (house mouse): Nagk
- Drosophila melanogaster (fruit fly): Nagk
- Caenorhabditis elegans (nematode): W06B4.2
- Arabidopsis thaliana (thale cress): AT1G30540
- Rattus norvegicus (rat): Nagk
- Danio rerio (zebrafish): nagk
- Oryza sativa japonica (Japanese rice): 4342397, 4346461

[Cross-references]
- COG: COG2971
- GO: 0045127

[References]
- Hinderlich S et al. Molecular cloning and characterization of murine and human N-acetylglucosamine kinase. Eur J Biochem 267:3301-8 (2000) doi:10.1046/j.1432-1327.2000.01360.x
